Drug: Metformin (USAN/INN)
KEGG drug D04966

[Properties]
* Formula: C4H11N5
* Exact mass: 129.1014
* Mol weight: 129.16

[Efficacy]
* Antidiabetic, Hypoglycemic, AMP kinase activator

[Targets]
* AMPK (PRKAA)

[Pathways of the targets]
* AMPK signaling pathway (hsa04152)
* Insulin signaling pathway (hsa04910)
* Adipocytokine signaling pathway (hsa04920)

[Class]
* Antidiabetic agent
* DG01685  Insulin sensitizer
* DG01684  Biguanide antidiabetic
* DG02044  Hypoglycemic agent
* DG01684  Biguanide antidiabetic

[Classification]
* Anatomical Therapeutic Chemical (ATC) classification > A ALIMENTARY TRACT AND METABOLISM > A10 DRUGS USED IN DIABETES > A10B BLOOD GLUCOSE LOWERING DRUGS, EXCL. INSULINS > A10BA Biguanides > A10BA02 Metformin
* Drug groups > Antidiabetic agent > DG01685  Insulin sensitizer > DG01684  Biguanide antidiabetic > DG00113  Metformin
* Drug groups > Antidiabetic agent > DG02044  Hypoglycemic agent > DG01684  Biguanide antidiabetic > DG00113  Metformin
* Target-based classification of drugs > Protein kinases > Serine/threonine kinases > CAMK group > AMPK (PRKAA)

[Comment]
* Biguanide
* Same as: C07151
* ATC code: A10BA02
* Chemical structure group: DG00113
* Product (DG00113): D00944<JP/US>
* Product (mixture): D09744<JP/US> D10586<US> D10587<US> D10752<US> D11067<US>

[Cross-references]
* CAS: 657-24-9
* PubChem: 47206702
* PDB-CCD: MF8[PDBj]
* LigandBox: D04966
* NIKKAJI: J9.463C
